Regulation of cilium assembly enabled by cep290 Drer
Organism: Danio rerio
Type: Gene Ontology causal activity model
Gene products: cep290

Activities:
1. activity of cep290 [mutant phenotype: PMID 34155518]
   is causally upstream of or within otolith formation [mutant phenotype: PMID 34155518]
2. activity of cep290 [mutant phenotype: PMID 34155518]
   is causally upstream of or within pronephros development [mutant phenotype: PMID 34155518]
3. activity of cep290 [mutant phenotype: PMID 34155518]
   is causally upstream of or within determination of heart left/right asymmetry [mutant phenotype: PMID 34155518]
4. activity of cep290 [mutant phenotype: PMID 34155518]
   is causally upstream of or within eye photoreceptor cell development [mutant phenotype: PMID 34155518]
5. activity of cep290 [mutant phenotype: PMID 34155518]
   is causally upstream of or within retina layer formation [mutant phenotype: PMID 34155518]
6. activity of cep290 [mutant phenotype: PMID 34155518]
   is causally upstream of or within regulation of cilium assembly [mutant phenotype: PMID 34155518]
Other statements:
- cep290
- determination of heart left/right asymmetry
- eye photoreceptor cell development
- molecular_function
- otolith formation
- pronephros development
- retina layer formation